Atrazine degradation in Pseudomonas sp. (strain ADP)

Class: Xenobiotic degradation

Member: 1-carboxybiuret hydrolase subunit AtzE, gene atzE, UniProt Q936X3, EC 3.5.1.131
  1-carboxybiuret + H2O = urea-1,3-dicarboxylate + NH4(+) [RHEA:58900] PMID:29523689
  Evidence for the pathway: experimental (PMID:11544232)
Member: Allophanate hydrolase, gene atzF, UniProt Q936X2, EC 3.5.1.54
  urea-1-carboxylate + H2O + 3 H(+) = 2 NH4(+) + 2 CO2 [RHEA:19029] PMID:11544232, PMID:15901697
  Regulation: Inhibited, in a time-dependent manner, by phenyl phosphorodiamidate, which forms a covalently modified Ser-189.
  Function: Hydrolyzes allophanate to NH(3) and CO(2). Can also use malonamate, but with much lower efficiency.
  Evidence for the pathway: experimental (PMID:11544232, PMID:15901697)
Member: 1-carboxybiuret hydrolase subunit AtzG, gene atzG, UniProt A0A384E126
  Function: Important for the activity of the AtzE subunit of 1-carboxybiuret hydrolase.
  Evidence for the pathway: curator inference (PMID:11544232)

Sub-pathway: cyanurate from atrazine
Step 1 of 3: Atrazine chlorohydrolase, gene atzA, UniProt P72156, EC 3.8.1.8
  atrazine + H2O = hydroxyatrazine + chloride + H(+) [RHEA:11312] PMID:22768133, PMID:8759853
  Cofactors: Fe(2+)
  Regulation: Atrazine dechlorination rates are reduced by aminoatrazine but dechlorination is not inhibited by either melanine or CAAT (2-chloro-4,6-diamino-s-triazine).
  Location: Cytoplasm
  Evidence for the pathway: curator inference (PMID:7574646)
Step 2 of 3: Hydroxydechloroatrazine ethylaminohydrolase, gene atzB, UniProt P95442, EC 3.5.4.43
  hydroxyatrazine + H2O + H(+) = N-isopropylammelide + ethylamine [RHEA:23092] PMID:17660279
  Cofactors: Zn(2+)
  Location: Cytoplasm
  Function: Catalyzes the deamination reaction of hydroxyatrazine to N-isopropylammelide (dihydroxy-isopropyl-atrazine). The enzyme is also capable of catalyzing some dechlorinating reactions.
Step 3 of 3: N-isopropylammelide isopropyl amidohydrolase, gene atzC, UniProt O52063, EC 3.5.4.42
  N-isopropylammelide + H2O + H(+) = isopropylamine + cyanurate [RHEA:23608] PMID:12218024, PMID:26390431
  Cofactors: Zn(2+)
  Regulation: Inhibited by N-ethylammeline, N-hydroxyethylammeline, N-isopropylammeline, ammeline and 2-amino-4hydroxy-1,3,5-s-triazine.
  Location: Cytoplasm
  Function: Transforms N-isopropylammelide to cyanuric acid and isopropylamine.

Sub-pathway: biuret from cyanurate
Step 1 of 1: Cyanuric acid amidohydrolase, gene atzD, UniProt P58329, EC 3.5.2.15
  cyanurate + H2O = 1-carboxybiuret + H(+) [RHEA:70363] PMID:11544232, PMID:12788776
  Regulation: Inhibited by barbituric acid.
  Function: Responsible for the hydrolysis of cyanuric acid, an intermediate formed during catabolism of s-triazine based compounds in herbicides such as atrazine and polymers such as melamine. Catalyzes the hydrolytic opening of the s-triazine ring of cyanuric acid (2,4,6-trihydroxy-s-triazine) to yield carbon dioxide and carboxybiuret, which spontaneously decarboxylates to biuret.
  Evidence for the pathway: experimental (PMID:11544232)
